dTDP-L-mycarose biosynthesis
KEGG module M00798
Class: Pathway modules > Biosynthesis of terpenoids and polyketides > Polyketide sugar unit biosynthesis

[Reaction steps]
1) dTDP-4-oxo-6-deoxy-D-glucose => dTDP-3,4-dioxo-2,6-dideoxy-D-glucose. dTDP-4-oxo-6-deoxy-D-glucose <=> dTDP-3,4-dioxo-2,6-dideoxy-D-glucose + H2O (R05518, EC 4.2.1.159); catalysed by dTDP-4-dehydro-6-deoxy-alpha-D-glucopyranose 2,3-dehydratase (evaA, eryBVI, K16435).
2) dTDP-3,4-dioxo-2,6-dideoxy-D-glucose => dTDP-4-oxo-2,6-dideoxy-D-allose. dTDP-3,4-dioxo-2,6-dideoxy-D-glucose + NADPH + H+ <=> dTDP-4-oxo-2,6-dideoxy-D-allose + NADP+ (R11051, EC 1.1.1.-); catalysed by NDP-hexose C3-ketoreductase / dTDP-4-oxo-2-deoxy-alpha-D-pentos-2-ene 2,3-reductase (eryBII, tylCII, K13315).
3) dTDP-4-oxo-2,6-dideoxy-D-allose => dTDP-3-methyl-4-oxo-2,6-dideoxy-D-glucose. S-Adenosyl-L-methionine + dTDP-4-oxo-2,6-dideoxy-D-allose <=> S-Adenosyl-L-homocysteine + dTDP-3-methyl-4-oxo-2,6-dideoxy-D-glucose (R08933, EC 2.1.1.-); catalysed by NDP-4-keto-2,6-dideoxyhexose 3-C-methyltransferase (eryBIII, tylCIII, K13317).
4) dTDP-3-methyl-4-oxo-2,6-dideoxy-D-glucose => dTDP-3-methyl-4-oxo-2,6-dideoxy-L-allose. dTDP-3-methyl-4-oxo-2,6-dideoxy-D-glucose <=> dTDP-3-methyl-4-oxo-2,6-dideoxy-L-allose (R08934, EC 5.1.3.-); catalysed by NDP-hexose 5-epimerase (tylCVII, tylK, K13316), 5-epimerase (evaD, eryBVII, K16438).
5) dTDP-3-methyl-4-oxo-2,6-dideoxy-L-allose => dTDP-L-mycarose. dTDP-3-methyl-4-oxo-2,6-dideoxy-L-allose + NADPH + H+ <=> dTDP-L-mycarose + NADP+ (R06436, EC 1.1.1.-); catalysed by dTDP-4-keto-6-deoxy-L-hexose 4-reductase (eryBIV, tylCIV, K13318).

[Required orthologs, block by block]
1) dTDP-4-dehydro-6-deoxy-alpha-D-glucopyranose 2,3-dehydratase (evaA, eryBVI, K16435)
2) NDP-hexose C3-ketoreductase / dTDP-4-oxo-2-deoxy-alpha-D-pentos-2-ene 2,3-reductase (eryBII, tylCII, K13315)
3) NDP-4-keto-2,6-dideoxyhexose 3-C-methyltransferase (eryBIII, tylCIII, K13317)
4) NDP-hexose 5-epimerase (tylCVII, tylK, K13316) or 5-epimerase (evaD, eryBVII, K16438)
5) dTDP-4-keto-6-deoxy-L-hexose 4-reductase (eryBIV, tylCIV, K13318)

[Logical definition]
K16435 K13315 K13317 (K13316,K16438) K13318

[Organisms with the complete set]
  7 genomes: Bacteria 7
  Including Streptomyces ambofaciens, Streptomyces noursei ATCC 11455, Streptomyces albireticuli, Streptomyces caniscabiei, Streptomyces sp. HU2014, Saccharopolyspora erythraea

[Pathways]
  Polyketide sugar unit biosynthesis (map00523)
  Metabolic pathways (map01100)
  Biosynthesis of secondary metabolites (map01110)
  Biosynthesis of nucleotide sugars (map01250)

[Reaction modules]
  RM036  Epimerization and reduction in deoxysugar biosynthesis
  RM038  Deoxygenation (dehydration and reduction) in deoxysugar biosynthesis
